Metabolic Reprogramming in Kidney Cancer
Metabolic Reprogramming in Kidney Cancer. Robert H. Weiss. Semin Nephrol. 2018 Mar;38(2):175-182. PMC6009840, F2

Combined proteomics and metabolomics data of human RCC tissue was overlayed onto a stylized KEGG-based pathway diagram. Green, metabolite; orange, enzyme; black dot arrow, metabolism; red arrow, upregulated pathway; blue arrow, downregulated pathway; MAO, monoamine oxidase; DDC, dopa decarboxylase; ALDH, aldehyde dehydrogenase; IDO, indoleamine 2,3-dioxygenase; TDO, tryptophan 2,3-dioxygenase

Possible Homo sapiens genes, matched automatically to the figure's text: MAOA, MAOB, DDC, ALDH2
Possible Mus musculus genes, matched automatically to the figure's text: Maoa, Maob, Ddc, Aldh2, ao
